polysaccharide-K
Mus musculus, Comparative Toxicogenomics Database, MeSH C010770

Polysaccharide-K results in increased activity of protein:
- Gpx1 (PMID 10912287)
- Sod2 (PMID 11154046)

Polysaccharide-K results in increased expression of mRNA:
- Gpx1 (PMID 10912287)
- Sod2 (PMID 11154046)

Interactions in context:
- Cycloheximide inhibits the reaction [polysaccharide-K results in increased expression of SOD2] (PMID 11154046)
- Dactinomycin inhibits the reaction [polysaccharide-K results in increased expression of SOD2] (PMID 11154046)
